Pathway figure: Putative sequence of pathogenic events in ANCA-mediated vasculitis
Paper: Pathogenesis of ANCA-Associated Pulmonary Vasculitis. Marco A. Alba, et al. Semin Respir Crit Care Med. 2018 Aug;39(4):413-424. PMC6343662, F3

Caption: Putative sequence of pathogenic events in ANCA-mediated vasculitis. (Reproduced from Jennette and Falk.) Circulating neutrophils are primed for activation by ANCA by inflammatory cytokines or C5a derived from complement activation (note that monocytes can be similarly primed and activated but are not illustrated). Primed neutrophils release ANCA antigens at the cell surface and into the microenvironment, where they interact with ANCA. Fc receptor engagement by ANCA bound to ANCA antigens as well as F(ab′)2 binding to ANCA antigens on neutrophil surfaces cause neutrophil activation. ANCA-activated neutrophils release factors that activate the alternative complement pathway, generating C5a. C5a and ANCA create an inflammatory amplification loop, with C5a attracting and priming more neutrophils for activation by ANCA, which causes, in turn, further activation of the alternative complement pathway and production of more C5a. ANCA-activated neutrophils marginate and penetrate vessel walls and undergo respiratory burst, degranulation, NETosis, apoptosis, and necrosis. Disruption of endothelium allows plasma to spill into vascular and perivascular tissue where activation of the coagulation cascade produces the fibrin strands of fibroid necrosis. The innate inflammatory response orchestrates the conversion of the initial acute neutrophil-rich inflammation into mononuclear leukocyte-rich inflammation and subsequent collagen deposition and fibrosis. ANCA, antineutrophil cytoplasmic antibody.
